ZNF831 (zinc finger protein 831)
Homo sapiens, CollecTRI2

Regulator class: DNA-binding transcription factor
Content: signed links from curated resources and from text mining of abstracts (ExTRI2); counts in brackets are statements of an increase or a decrease

Repressed targets (2):
- BCL2 (BCL2 apoptosis regulator): ExTRI2; PMID 37588209
- STAT3 (signal transducer and activator of transcription 3): ExTRI2 (0 up, 2 down); PMID 37588209
